daunorubicin biosynthesis (BRENDA pathway; reactions matched in BKMS-react)

- aklavinone 12-hydroxylase (EC 1.14.13.180): aklavinone + NADPH + H+ + O2 = epsilon-rhodomycinone + NADP+ + H2O
   note: natural substrates
   ids: KEGG R06683; MetaCyc RXN-14824; BRENDA BR50586
- carminomycin 4-O-methyltransferase (EC 2.1.1.292): S-adenosyl-L-methionine + carminomycin = S-adenosyl-L-homocysteine + daunorubicin
   note: natural substrates
   ids: KEGG R06693; MetaCyc RXN-14828; BRENDA BR50635
- carminomycin 4-O-methyltransferase (EC 2.1.1.292): S-adenosyl-L-methionine + 13-deoxycarminomycin = S-adenosyl-L-homocysteine + 13-deoxydaunorubicin
   note: natural substrates
   ids: KEGG R06687; MetaCyc RXN-14826; BRENDA BS424026
- 13-deoxydaunorubicin hydroxylase (EC 1.14.13.181): 13-deoxycarminomycin + NADPH + H+ + O2 = 13-dihydrocarminomycin + NADP+ + H2O
   note: natural substrates
   ids: KEGG R06691; MetaCyc RXN-16478; BRENDA BS421769
- 13-deoxydaunorubicin hydroxylase (EC 1.14.13.181): 13-Dihydrocarminomycin + NADPH + H+ + Oxygen <=> Carminomycin + NADP+ + 2 H2O
   note: natural substrates
   ids: KEGG R06692; MetaCyc RXN-16479; BRENDA BS421771
- 13-deoxydaunorubicin hydroxylase (EC 1.14.13.181): 13-deoxydaunorubicin + NADPH + H+ + O2 = 13-dihydrodaunorubicin + NADP+ + H2O
   note: natural substrates
   ids: KEGG R06688; MetaCyc RXN-14829; BRENDA BR50584
- 13-deoxydaunorubicin hydroxylase (EC 1.14.13.181): 13-dihydrodaunorubicin + NADPH + H+ + O2 = daunorubicin + NADP+ + 2 H2O
   note: natural substrates
   ids: KEGG R06689; MetaCyc RXN-14830; BRENDA BR50585
Gene names in square brackets are Swiss-Prot proteins with that EC number.